Pathway figure: Graphical summary of inter-variable connections for the entire BiliHealth study population
Paper: Characteristics of the heme catabolic pathway in mild unconjugated hyperbilirubinemia and their associations with inflammation and disease prevention. Christine Mölzer, et al. Sci Rep. 2017;7:755. PMC5429724, Figure 3
Text mining of the figure suggests these Homo sapiens genes: BLVRA, HPX, CRP, HPT, IL1B

Caption: Graphical summary of inter-variable connections for the entire BiliHealth study population. Figure 3 illustrates statistical connections of variables of interest. Bivariate correlations were calculated for the entire study population using the model of Spearman’s rho. R coefficients and p-values (p ≤ 0.05) are presented in the box and are summarised in a graphical model. (f): effect valid for female subjects only; (m): effect valid for male subjects only. Abbreviations: UCB: unconjugated bilirubin; UGT1A1: UGT1A1 genotype; IL-6/IL-1β: interleukins 6 and 1β; BLVRA expr.: genetic expression of biliverdin reductase; HMOX expr.: genetic expression of heme oxygenase; HMOX (GT)n: heme oxygenase GT fragment lengths expressed as genotype (short, medium, long) or as mean fragment length of the two alleles; Hpt: haptoglobin; Hpx: hemopexin; CRP: C-reactive protein; SAA: serum amyloid A; BV: biliverdin IXα; CO: carbon monoxide; Fe2+: ferrous iron; BMI: body mass index.
